BACH2
Organism: Homo sapiens

Complexes listed under this subunit:
1. bZIP transcription factor complex, BACH2-MAF: MAF, BACH2 [ComplexPortal; PMID 23661758, 14755292, 27052415, 28186491]
2. bZIP transcription factor complex, BACH2-MAFB: BACH2, MAFB [ComplexPortal; PMID 23661758, 14755292, 27052415, 28186491]
3. bZIP transcription factor complex, BACH2-MAFG: MAFG, BACH2 [ComplexPortal; PMID 23661758, 14755292, 27052415, 28186491]
4. bZIP transcription factor complex, BACH2-MAFK: MAFK, BACH2 [ComplexPortal; PMID 23661758, 14755292, 27052415, 28186491]
5. bZIP transcription factor complex, BACH2-MAFF: BACH2, MAFF [ComplexPortal; PMID 23661758, 14755292, 27052415, 28186491]
6. bZIP transcription factor complex, BACH2-NFE2L1: NFE2L1, BACH2 [ComplexPortal; PMID 20102225, 14755292, 23661758, 28186491]
7. bZIP transcription factor complex, BACH2-NFE2L3: BACH2, NFE2L3 [ComplexPortal; PMID 20102225, 14755292, 23661758, 28186491]
8. bZIP transcription factor complex, BACH2-BACH2: BACH2 x2 [ComplexPortal, PDB; PMID 22194330, 23661758, 14755292, 28186491, 27052415; PDB:3ohv, PDB:3OHV, PDB:3OHU, PDB:3ohu]